Data on one enzyme class from the literature (BRENDA)

Substrates and products:
- enzyme displays undetectable or greatly reduced activity toward other hydroxyproline stereoisomers; Clostridioides difficile [Levin 2017]
- trans-4-hydroxy-L-proline -> (S)-1-pyrroline-5-carboxylate + H2O; Clostridioides difficile [Levin 2017]

KM:
- 1.2 mM for trans-4-hydroxy-L-proline (pH not specified in the publication, temperature not specified in the publication); Clostridioides difficile [Levin 2017]

kcat:
- 45 s-1 for trans-4-hydroxy-L-proline (pH not specified in the publication, temperature not specified in the publication); Clostridioides difficile [Levin 2017]

kcat/KM:
- 38 mM-1 s-1 for trans-4-hydroxy-L-proline (pH not specified in the publication, temperature not specified in the publication); Clostridioides difficile [Levin 2017]

Cloning:
- expression in Escherichia coli; Clostridioides difficile [Levin 2017]

Enzyme: EC 4.2.1.172: trans-4-hydroxy-L-proline dehydratase.
Protein:
- Clostridioides difficile [Levin 2017]
Names used:
- t4LHypD; Clostridioides difficile [Levin 2017]

References:
[Levin 2017] Levin, B.J.; Huang, Y.Y.; Peck, S.C.; Wei, Y.; Martinez-Del Campo, A.; Marks, J.A.; Franzosa, E.A.; Huttenhower, C.; Balskus, E.P. A prominent glycyl radical enzyme in human gut microbiomes metabolizes trans-4-hydroxy-L-proline (2017), Science, 355, eaai8386.